Kunitz-type protease inhibitor 3
KEGG ortholog K23422
Symbol: SPINT3

Functional classification:
  KEGG Orthology (KO) > Brite Hierarchies > Protein families: metabolism > Peptidases and inhibitors
  Peptidases and inhibitors > Peptidase inhibitors > Family I2: Kunitz - BPTI family

Genes in model organisms:
  Homo sapiens (human): SPINT3
  Mus musculus (house mouse): Spint3
  Rattus norvegicus (rat): Spint3

Cross-references:
  GO: 0004867

References:
  Clauss A et al. Three genes expressing Kunitz domains in the epididymis are related to genes of WFDC-type protease inhibitors and semen coagulum proteins in spite of lacking similarity between their protein products. BMC Biochem 12:55 (2011) PMID:21988899
